Curated chemical-gene interactions, Comparative Toxicogenomics Database (part 4 of 5)
Organism: Rattus norvegicus

- [fenvalerate co-treated with Allethrins co-treated with the compound co-treated with decamethrin co-treated with cyhalothrin] results in increased expression of SCARB1 mRNA (PMID 36053783)
- [the compound co-treated with decamethrin co-treated with fenvalerate co-treated with cyhalothrin co-treated with Allethrins] results in decreased expression of SCG2 protein (PMID 34896426)
- the compound affects the reaction [SCN10A protein results in increased transport of Sodium] (PMID 16051293)
- the compound affects the reaction [[SCN2A protein binds to SCN1B protein] which results in increased transport of Sodium] (PMID 18538810)
- SCN1B protein promotes the reaction [the compound binds to SCN2A protein] (PMID 9863771)
- the compound affects the reaction [[SCN3A protein binds to SCN3B protein] which results in increased transport of Sodium] (PMID 18538810)
- [the compound co-treated with decamethrin co-treated with fenvalerate co-treated with cyhalothrin co-treated with Allethrins] results in decreased expression of SCN4B protein (PMID 34896426)
- [the compound co-treated with decamethrin co-treated with fenvalerate co-treated with cyhalothrin co-treated with Allethrins] results in decreased expression of SCNN1A protein (PMID 34896426)
- [the compound co-treated with decamethrin co-treated with fenvalerate co-treated with cyhalothrin co-treated with Allethrins] results in decreased expression of SEC16B protein (PMID 34896426)
- [the compound co-treated with decamethrin co-treated with fenvalerate co-treated with cyhalothrin co-treated with Allethrins] results in decreased expression of SEMA6C protein (PMID 34896426)
- SF1 protein inhibits the reaction [the compound results in decreased expression of STAR protein] (PMID 34794910)
- [the compound co-treated with decamethrin co-treated with fenvalerate co-treated with cyhalothrin co-treated with Allethrins] results in decreased expression of SIDT2 protein (PMID 34896426)
- [Allethrins co-treated with cyhalothrin co-treated with the compound co-treated with decamethrin co-treated with fenvalerate] results in decreased expression of SIRT1 mRNA (PMID 33051911)
- [the compound co-treated with decamethrin co-treated with fenvalerate co-treated with cyhalothrin co-treated with Allethrins] affects the expression of SIRT1 mRNA (PMID 34896426)
- [the compound co-treated with decamethrin co-treated with fenvalerate co-treated with cyhalothrin co-treated with Allethrins] results in increased expression of SIRT1 mRNA (PMID 33396045)
- [fenvalerate co-treated with Allethrins co-treated with the compound co-treated with decamethrin co-treated with cyhalothrin] results in decreased expression of SIRT1 mRNA (PMID 36053783)
- [the compound co-treated with decamethrin co-treated with fenvalerate co-treated with cyhalothrin co-treated with Allethrins] affects the expression of SLC12A1 protein (PMID 34896426)
- [the compound co-treated with decamethrin co-treated with fenvalerate co-treated with cyhalothrin co-treated with Allethrins] results in decreased expression of SLC26A3 protein (PMID 34896426)
- [the compound co-treated with decamethrin co-treated with fenvalerate co-treated with cyhalothrin co-treated with Allethrins] results in decreased expression of SLC38A5 protein (PMID 34896426)
- [the compound co-treated with decamethrin co-treated with fenvalerate co-treated with cyhalothrin co-treated with Allethrins] results in decreased expression of SLC44A2 protein (PMID 34896426)
- [the compound co-treated with decamethrin co-treated with fenvalerate co-treated with cyhalothrin co-treated with Allethrins] results in decreased expression of SLC4A4 protein (PMID 34896426)
- [the compound co-treated with decamethrin co-treated with fenvalerate co-treated with cyhalothrin co-treated with Allethrins] results in decreased expression of SLC52A2 protein (PMID 34896426)
- [the compound co-treated with decamethrin co-treated with fenvalerate co-treated with cyhalothrin co-treated with Allethrins] results in decreased expression of SLC9A4 protein (PMID 34896426)
- [the compound co-treated with decamethrin co-treated with fenvalerate co-treated with cyhalothrin co-treated with Allethrins] results in decreased expression of SLFN13 protein (PMID 34896426)
- [the compound co-treated with decamethrin co-treated with fenvalerate co-treated with cyhalothrin co-treated with Allethrins] results in decreased expression of SMARCAD1 protein (PMID 34896426)
- [the compound co-treated with decamethrin co-treated with fenvalerate co-treated with cyhalothrin co-treated with Allethrins] results in decreased expression of SMC3 protein (PMID 34896426)
- Minocycline inhibits the reaction [the compound results in decreased expression of SNAP25 protein] (PMID 21561882)
- Cyclosporine inhibits the reaction [the compound promotes the reaction [SNCA protein binds to SNCA protein]] (PMID 25370934)
- Cyclosporine inhibits the reaction [the compound results in increased expression of SNCA protein] (PMID 25370934)
- the compound promotes the reaction [SNCA protein binds to SNCA protein] (PMID 25370934)
- Mn(III) 5,10,15,20-tetrakis(N-methylpyridinium-2-yl)porphyrin inhibits the reaction [the compound promotes the reaction [SNCA protein binds to SNCA protein]] (PMID 25370934)
- Mn(III) 5,10,15,20-tetrakis(N-methylpyridinium-2-yl)porphyrin inhibits the reaction [the compound results in increased expression of SNCA protein] (PMID 25370934)
- [the compound co-treated with decamethrin co-treated with fenvalerate co-treated with cyhalothrin co-treated with Allethrins] results in decreased expression of SNED1 protein (PMID 34896426)
- [the compound co-treated with decamethrin co-treated with fenvalerate co-treated with cyhalothrin co-treated with Allethrins] results in decreased expression of SOBP protein (PMID 34896426)
- [the compound co-treated with emamectin benzoate] results in decreased activity of SOD1 protein (PMID 37984602)
- [the compound co-treated with fenvalerate] results in increased activity of SOD1 protein (PMID 10355540)
- [Allethrins co-treated with cyhalothrin co-treated with the compound co-treated with decamethrin co-treated with fenvalerate] results in increased expression of SOX9 mRNA (PMID 33051911)
- [the compound co-treated with decamethrin co-treated with fenvalerate co-treated with cyhalothrin co-treated with Allethrins] affects the expression of SOX9 mRNA (PMID 33396045)
- [the compound co-treated with decamethrin co-treated with fenvalerate co-treated with cyhalothrin co-treated with Allethrins] results in decreased expression of SOX9 mRNA (PMID 34896426)
- [fenvalerate co-treated with Allethrins co-treated with the compound co-treated with decamethrin co-treated with cyhalothrin] results in decreased expression of SOX9 mRNA (PMID 36053783)
- asiatic acid inhibits the reaction [the compound results in decreased phosphorylation of SP1 protein] (PMID 34794910)
- [the compound co-treated with pyrazolanthrone] results in decreased phosphorylation of SP1 protein (PMID 34794910)
- the compound results in decreased expression of and results in decreased phosphorylation of SP1 protein (PMID 34794910)
- diallyl tetrasulfide inhibits the reaction [the compound results in decreased phosphorylation of SP1 protein] (PMID 34794910)
- [the compound co-treated with decamethrin co-treated with fenvalerate co-treated with cyhalothrin co-treated with Allethrins] results in decreased expression of SPAG1 protein (PMID 34896426)
- [the compound co-treated with decamethrin co-treated with fenvalerate co-treated with cyhalothrin co-treated with Allethrins] affects the expression of SREBF2 protein (PMID 34896426)
- [the compound co-treated with decamethrin co-treated with fenvalerate co-treated with cyhalothrin co-treated with Allethrins] results in decreased expression of SSRP1 protein (PMID 34896426)
- [the compound co-treated with decamethrin co-treated with fenvalerate co-treated with cyhalothrin co-treated with Allethrins] results in decreased expression of STAB2 protein (PMID 34896426)
- [Allethrins co-treated with cyhalothrin co-treated with the compound co-treated with decamethrin co-treated with fenvalerate] affects the expression of STAR mRNA (PMID 33051911)
- [the compound co-treated with decamethrin co-treated with fenvalerate co-treated with cyhalothrin co-treated with Allethrins] affects the expression of STAR mRNA (PMID 34896426)
- [the compound co-treated with decamethrin co-treated with fenvalerate co-treated with cyhalothrin co-treated with Allethrins] results in increased expression of STAR mRNA (PMID 33396045)
- [fenvalerate co-treated with Allethrins co-treated with the compound co-treated with decamethrin co-treated with cyhalothrin] results in increased expression of STAR mRNA (PMID 36053783)
- Quercetin inhibits the reaction [the compound results in increased expression of STAT3 mRNA] (PMID 35876585)
- Minocycline inhibits the reaction [the compound results in decreased expression of STMN1 protein] (PMID 21561882)
- [the compound co-treated with decamethrin co-treated with fenvalerate co-treated with cyhalothrin co-treated with Allethrins] results in decreased expression of STX12 protein (PMID 34896426)
- [the compound co-treated with decamethrin co-treated with fenvalerate co-treated with cyhalothrin co-treated with Allethrins] results in decreased expression of SYNRG protein (PMID 34896426)
- [the compound co-treated with decamethrin co-treated with fenvalerate co-treated with cyhalothrin co-treated with Allethrins] results in decreased expression of TAB2 protein (PMID 34896426)
- the compound inhibits the reaction [Hydrocortisone results in increased expression of TAT mRNA] (PMID 26647222)
- [the compound co-treated with decamethrin co-treated with fenvalerate co-treated with cyhalothrin co-treated with Allethrins] results in decreased expression of TBC1D2 protein (PMID 34896426)
- [the compound co-treated with decamethrin co-treated with fenvalerate co-treated with cyhalothrin co-treated with Allethrins] results in decreased expression of TBX5 protein (PMID 34896426)
- [Allethrins co-treated with cyhalothrin co-treated with the compound co-treated with decamethrin co-treated with fenvalerate] results in decreased expression of TET1 mRNA (PMID 33051911)
- [the compound co-treated with decamethrin co-treated with fenvalerate co-treated with cyhalothrin co-treated with Allethrins] affects the expression of TET1 mRNA (PMID 34896426)
- [the compound co-treated with decamethrin co-treated with fenvalerate co-treated with cyhalothrin co-treated with Allethrins] results in increased expression of TET1 mRNA (PMID 33396045)
- [the compound co-treated with decamethrin co-treated with fenvalerate co-treated with cyhalothrin co-treated with Allethrins] results in decreased expression of TEX14 protein (PMID 34896426)
- [Allethrins co-treated with cyhalothrin co-treated with the compound co-treated with decamethrin co-treated with fenvalerate] results in decreased expression of TGFB1 mRNA (PMID 33051911)
- [the compound co-treated with decamethrin co-treated with fenvalerate co-treated with cyhalothrin co-treated with Allethrins] affects the expression of TGFB1 mRNA (PMID 34896426)
- [the compound co-treated with decamethrin co-treated with fenvalerate co-treated with cyhalothrin co-treated with Allethrins] results in decreased expression of TGFB1 protein (PMID 34896426)
- [the compound co-treated with decamethrin co-treated with fenvalerate co-treated with cyhalothrin co-treated with Allethrins] results in increased expression of TGFB1 mRNA (PMID 33396045)
- [fenvalerate co-treated with Allethrins co-treated with the compound co-treated with decamethrin co-treated with cyhalothrin] results in decreased expression of TGFB2 mRNA (PMID 36053783)
- [the compound co-treated with decamethrin co-treated with fenvalerate co-treated with cyhalothrin co-treated with Allethrins] results in decreased expression of TGM1 protein (PMID 34896426)
- [the compound co-treated with decamethrin co-treated with fenvalerate co-treated with cyhalothrin co-treated with Allethrins] results in increased expression of TGOLN2 protein (PMID 34896426)
- [Allethrins co-treated with cyhalothrin co-treated with the compound co-treated with decamethrin co-treated with fenvalerate] results in decreased expression of THY1 mRNA (PMID 33051911)
- [the compound co-treated with decamethrin co-treated with fenvalerate co-treated with cyhalothrin co-treated with Allethrins] results in decreased expression of THY1 mRNA (PMID 33396045)
- [the compound co-treated with decamethrin co-treated with fenvalerate co-treated with cyhalothrin co-treated with Allethrins] results in decreased expression of TIGD5 protein (PMID 34896426)
- Acetylcysteine inhibits the reaction [the compound results in increased expression of TNF protein] (PMID 23900960)
- Quercetin inhibits the reaction [the compound results in increased expression of TNF mRNA] (PMID 35876585)
- Sesame Oil affects the reaction [the compound affects the expression of TNF] (PMID 25816392)
- [Allethrins co-treated with cyhalothrin co-treated with the compound co-treated with decamethrin co-treated with fenvalerate] results in decreased expression of TNP1 mRNA (PMID 33051911)
- [the compound co-treated with decamethrin co-treated with fenvalerate co-treated with cyhalothrin co-treated with Allethrins] results in decreased expression of TNP1 mRNA (PMID 33396045)
- [Allethrins co-treated with cyhalothrin co-treated with the compound co-treated with decamethrin co-treated with fenvalerate] affects the expression of TNP2 mRNA (PMID 33051911)
- [the compound co-treated with decamethrin co-treated with fenvalerate co-treated with cyhalothrin co-treated with Allethrins] affects the expression of TNP2 mRNA (PMID 34896426)
- [the compound co-treated with decamethrin co-treated with fenvalerate co-treated with cyhalothrin co-treated with Allethrins] results in decreased expression of TNP2 mRNA (PMID 33396045)
- Vitamin E inhibits the reaction [the compound results in increased expression of TP53 mRNA] (PMID 24759048)
- [Allethrins co-treated with cyhalothrin co-treated with the compound co-treated with decamethrin co-treated with fenvalerate] affects the expression of TRDMT1 mRNA (PMID 33051911)
- [the compound co-treated with decamethrin co-treated with fenvalerate co-treated with cyhalothrin co-treated with Allethrins] affects the expression of TRDMT1 mRNA (PMID 34896426)
- [the compound co-treated with decamethrin co-treated with fenvalerate co-treated with cyhalothrin co-treated with Allethrins] results in decreased expression of TRDMT1 mRNA (PMID 33396045)
- [fenvalerate co-treated with Allethrins co-treated with the compound co-treated with decamethrin co-treated with cyhalothrin] results in decreased expression of TRDMT1 mRNA (PMID 36053783)
- [the compound co-treated with decamethrin co-treated with fenvalerate co-treated with cyhalothrin co-treated with Allethrins] results in decreased expression of TRIM35 protein (PMID 34896426)
- [the compound co-treated with decamethrin co-treated with fenvalerate co-treated with cyhalothrin co-treated with Allethrins] results in decreased expression of TRPA1 protein (PMID 34896426)
- [the compound co-treated with decamethrin co-treated with fenvalerate co-treated with cyhalothrin co-treated with Allethrins] results in decreased expression of TRPC1 protein (PMID 34896426)
- [the compound co-treated with decamethrin co-treated with fenvalerate co-treated with cyhalothrin co-treated with Allethrins] results in decreased expression of TRPC3 protein (PMID 34896426)
- [the compound co-treated with decamethrin co-treated with fenvalerate co-treated with cyhalothrin co-treated with Allethrins] results in decreased expression of TRPC4 protein (PMID 34896426)
- [the compound co-treated with decamethrin co-treated with fenvalerate co-treated with cyhalothrin co-treated with Allethrins] results in increased expression of TRPM2 mRNA (PMID 33396045, 34896426)
- [the compound co-treated with decamethrin co-treated with fenvalerate co-treated with cyhalothrin co-treated with Allethrins] results in increased expression of TSHB protein (PMID 34896426)
- [Allethrins co-treated with cyhalothrin co-treated with the compound co-treated with decamethrin co-treated with fenvalerate] affects the expression of TSPO mRNA (PMID 33051911)
- [the compound co-treated with decamethrin co-treated with fenvalerate co-treated with cyhalothrin co-treated with Allethrins] affects the expression of TSPO mRNA (PMID 34896426)
- [the compound co-treated with decamethrin co-treated with fenvalerate co-treated with cyhalothrin co-treated with Allethrins] results in increased expression of TSPO mRNA (PMID 33396045)
- [fenvalerate co-treated with Allethrins co-treated with the compound co-treated with decamethrin co-treated with cyhalothrin] results in decreased expression of TSPO mRNA (PMID 36053783)
- [the compound co-treated with decamethrin co-treated with fenvalerate co-treated with cyhalothrin co-treated with Allethrins] results in decreased expression of UNC13B protein (PMID 34896426)
- [the compound co-treated with decamethrin co-treated with fenvalerate co-treated with cyhalothrin co-treated with Allethrins] results in decreased expression of UNC5D protein (PMID 34896426)
- [the compound co-treated with decamethrin co-treated with fenvalerate co-treated with cyhalothrin co-treated with Allethrins] results in decreased expression of USP4 protein (PMID 34896426)
- [the compound co-treated with decamethrin co-treated with fenvalerate co-treated with cyhalothrin co-treated with Allethrins] results in decreased expression of VAV1 protein (PMID 34896426)
- [the compound co-treated with decamethrin co-treated with fenvalerate co-treated with cyhalothrin co-treated with Allethrins] results in decreased expression of VEPH1 protein (PMID 34896426)
- [Allethrins co-treated with cyhalothrin co-treated with the compound co-treated with decamethrin co-treated with fenvalerate] affects the expression of VIM mRNA (PMID 33051911)
- [the compound co-treated with decamethrin co-treated with fenvalerate co-treated with cyhalothrin co-treated with Allethrins] results in decreased expression of VIM mRNA (PMID 34896426)
- [the compound co-treated with decamethrin co-treated with fenvalerate co-treated with cyhalothrin co-treated with Allethrins] results in increased expression of VIM mRNA (PMID 33396045)
- [the compound co-treated with Diethylhexyl Phthalate] results in decreased expression of VIM mRNA (PMID 24641848)
- [the compound co-treated with decamethrin co-treated with fenvalerate co-treated with cyhalothrin co-treated with Allethrins] results in decreased expression of WASHC2 protein (PMID 34896426)
- [the compound co-treated with decamethrin co-treated with fenvalerate co-treated with cyhalothrin co-treated with Allethrins] results in decreased expression of WDR26 protein (PMID 34896426)
- [the compound co-treated with decamethrin co-treated with fenvalerate co-treated with cyhalothrin co-treated with Allethrins] results in decreased expression of WDR81 protein (PMID 34896426)
- [the compound co-treated with decamethrin co-treated with fenvalerate co-treated with cyhalothrin co-treated with Allethrins] results in decreased expression of WNT1 mRNA (PMID 33396045)
- [Allethrins co-treated with cyhalothrin co-treated with the compound co-treated with decamethrin co-treated with fenvalerate] results in increased expression of WNT4 mRNA (PMID 33051911)
- [the compound co-treated with decamethrin co-treated with fenvalerate co-treated with cyhalothrin co-treated with Allethrins] results in increased expression of WNT4 mRNA (PMID 33396045)
- [the compound co-treated with decamethrin co-treated with fenvalerate co-treated with cyhalothrin co-treated with Allethrins] results in decreased expression of WT1 mRNA (PMID 34896426)
- [fenvalerate co-treated with Allethrins co-treated with the compound co-treated with decamethrin co-treated with cyhalothrin] results in increased expression of WT1 mRNA (PMID 36053783)
- [Allethrins co-treated with cyhalothrin co-treated with the compound co-treated with decamethrin co-treated with fenvalerate] results in decreased expression of YBX2 mRNA (PMID 33051911)
- [the compound co-treated with decamethrin co-treated with fenvalerate co-treated with cyhalothrin co-treated with Allethrins] affects the expression of YBX2 mRNA (PMID 33396045, 34896426)
- [fenvalerate co-treated with Allethrins co-treated with the compound co-treated with decamethrin co-treated with cyhalothrin] results in decreased expression of YBX2 mRNA (PMID 36053783)
- [diallyl trisulfide co-treated with the compound] results in decreased expression of YY1 protein (PMID 34794910)
- [pyrazolanthrone co-treated with the compound] results in decreased expression of YY1 protein (PMID 34794910)
- [Allethrins co-treated with cyhalothrin co-treated with the compound co-treated with decamethrin co-treated with fenvalerate] affects the expression of ZBTB16 mRNA (PMID 33051911)
- [the compound co-treated with decamethrin co-treated with fenvalerate co-treated with cyhalothrin co-treated with Allethrins] results in increased expression of ZBTB16 mRNA (PMID 33396045)
- [the compound co-treated with decamethrin co-treated with fenvalerate co-treated with cyhalothrin co-treated with Allethrins] results in decreased expression of ZNF148 protein (PMID 34896426)
- [the compound co-treated with decamethrin co-treated with fenvalerate co-treated with cyhalothrin co-treated with Allethrins] results in decreased expression of ZNF335 protein (PMID 34896426)

Effects on cell and tissue processes:
- [the compound co-treated with decamethrin co-treated with fenvalerate co-treated with cyhalothrin co-treated with Allethrins] results in decreased 3beta-hydroxysteroid dehydrogenase activity, in Testis (PMID 33396045, 34896426)
- [fenvalerate co-treated with Allethrins co-treated with the compound co-treated with decamethrin co-treated with cyhalothrin] results in decreased 3beta-hydroxysteroid dehydrogenase activity, in Testis (PMID 36053783)
- [the compound co-treated with decamethrin co-treated with fenvalerate co-treated with cyhalothrin co-treated with Allethrins] results in decreased acrosome reaction, in Spermatozoa (PMID 33396045)
- [the compound co-treated with decamethrin co-treated with fenvalerate co-treated with cyhalothrin co-treated with Allethrins] results in decreased acrosome reaction, in Acrosome (PMID 34896426)
- [2,3,5,6-tetrafluoro-4-methylbenzyl (Z)-(1RS)-cis-3-(2-chloro-3,3,3-trifluoroprop-1-enyl)-2,2-dimethylcyclopropanecarboxylate co-treated with bifenthrin co-treated with the compound co-treated with decamethrin] affects adult behavior (PMID 30009846)
- the compound affects adult behavior (PMID 32006337)
- the compound affects adult feeding behavior (PMID 32006337)
- [the compound co-treated with decamethrin co-treated with fenvalerate co-treated with cyhalothrin co-treated with Allethrins] affects alkaline phosphatase activity, in Serum (PMID 35678313)
- [the compound co-treated with decamethrin co-treated with fenvalerate co-treated with cyhalothrin co-treated with Allethrins] results in increased alkaline phosphatase activity, in Serum (PMID 33396045)
- the compound results in decreased angiogenesis, in Ovary (PMID 24759048)
- Vitamin E inhibits the reaction [the compound results in decreased angiogenesis], in Ovary (PMID 24759048)
- the compound results in decreased associative learning (PMID 32920670)
- [Chlorpyrifos co-treated with the compound] results in decreased ATP hydrolysis activity, in Brain (PMID 32006337)
- the compound results in decreased ATP hydrolysis activity, in Brain (PMID 32006337)
- the compound affects calcium ion homeostasis, in Cerebral Cortex, Microsomes (PMID 30056177)
- Thapsigargin inhibits the reaction [the compound affects calcium ion homeostasis], in Cerebral Cortex, Microsomes (PMID 30056177)
- [the compound co-treated with decamethrin co-treated with fenvalerate co-treated with cyhalothrin co-treated with Allethrins] affects catalase activity, in Testis (PMID 33396045)
- [the compound co-treated with decamethrin co-treated with fenvalerate co-treated with cyhalothrin co-treated with Allethrins] affects catalase activity, in Epididymis (PMID 33396045)
- [the compound co-treated with decamethrin co-treated with fenvalerate co-treated with cyhalothrin co-treated with Allethrins] affects catalase activity, in Prostate (PMID 33396045)
- [the compound co-treated with decamethrin co-treated with fenvalerate co-treated with cyhalothrin co-treated with Allethrins] affects catalase activity, in Liver (PMID 33396045)
- [the compound co-treated with decamethrin co-treated with fenvalerate co-treated with cyhalothrin co-treated with Allethrins] affects catalase activity, in Kidney (PMID 33396045)
- [[the compound co-treated with decamethrin co-treated with fenvalerate co-treated with cyhalothrin co-treated with Allethrins] affects catalase activity] which results in decreased activity of CAT protein, in Testis (PMID 33396045)
- [[the compound co-treated with decamethrin co-treated with fenvalerate co-treated with cyhalothrin co-treated with Allethrins] affects catalase activity] which results in increased activity of CAT protein, in Epididymis (PMID 33396045)
- [[the compound co-treated with decamethrin co-treated with fenvalerate co-treated with cyhalothrin co-treated with Allethrins] affects catalase activity] which results in increased activity of CAT protein, in Prostate (PMID 33396045)
- [[the compound co-treated with decamethrin co-treated with fenvalerate co-treated with cyhalothrin co-treated with Allethrins] affects catalase activity] which results in increased activity of CAT protein, in Liver (PMID 33396045)
- [[the compound co-treated with decamethrin co-treated with fenvalerate co-treated with cyhalothrin co-treated with Allethrins] affects catalase activity] which results in increased activity of CAT protein, in Kidney (PMID 33396045)
- Cyclosporine inhibits the reaction [the compound results in decreased cell population proliferation], in Substantia Nigra, Neurons (PMID 25370934)

Compound: cypermethrin (MeSH C017160)
